Sclt1 (MGI:MGI:1914411)
Organism: Mus musculus
Type: Gene Ontology causal activity model

Annotated activities:
- Sclt1 acts causally upstream of or within cilium assembly [sequence orthology: GO_REF:0000008]
Other statements:
- Sclt1 (located in centriole) [direct assay: PMID 24469809]
- Sclt1 (part of ciliary transition fiber) [sequence orthology: GO_REF:0000008]